Type: synthetic organic

Targets:
1.  (pIC50 8.0; plasmodium falciparum fc27; SYBR Green I assay (72h); PMID 34290058)
2.  (pIC50 8.7; plasmodium falciparum 3d7; SYBR Green I assay (72h); PMID 34290058)
3.  (pIC50 7.7; plasmodium falciparum k1; SYBR Green I assay (72h); PMID 34290058)
4.  (pIC50 8.5; plasmodium falciparum dd2; SYBR Green I assay (72h); PMID 34290058)

Ligand: MMV688533